UMP biosynthesis via salvage pathway in Halorubrum lacusprofundi (strain ATCC 49239 / DSM 5036 / JCM 8891 / ACAM 34)

Class: Pyrimidine metabolism

Sub-pathway: UMP from uracil
Step 1 of 1: Uracil phosphoribosyltransferase, gene upp (Hlac_2717), UniProt B9LUM1, EC 2.4.2.9
  UMP + diphosphate = 5-phospho-alpha-D-ribose 1-diphosphate + uracil [RHEA:13017]
  Cofactors: Mg(2+)
  Regulation: Allosterically activated by GTP.
  Evidence for the pathway: by sequence model
